Integrated hormone signal pathway network of P
Integrated regulatory network reveals the early salt tolerance mechanism of Populus euphratica. Jiafei Chen, et al. Sci Rep. 2017;7:6769. PMC5533726, F7

Integrated hormone signal pathway network of P. euphratica after salt stress. Cyan nodes, TFs; red nodes, up-regulated core genes; green nodes, down-regulated core genes; purple triangle, miRNA; yellow diamond, Helitrons. The 16 TFs in center dashed circle are widely related with multiple hormone signal pathways. Blue dash lines indicate the up- or down-regulated core genes corresponding to the genes in various hormone signal pathways. The detail of genes was shown in Supplementary Table .
